Protein: NCSTN (nicastrin)
Species: Homo sapiens
Database: PhosphoSitePlus regulatory sites
Protein type: Membrane protein, integral
UniProt: Q92542

Modified sites with a known effect (1):
- S437 phosphorylation: FLRARNIsGVVLADH | domain Nicastrin | function: protein degradation; molecular association, regulation | note: inhibits gamma-secretase complex formation | PMID 22590650
